etv5a (ZFIN:ZDB-GENE-030131-9572)
Organism: Danio rerio
Type: Gene Ontology causal activity model

Annotated activities:
- etv5a acts causally upstream of or within limb morphogenesis [PMID 19386268]
- etv5a acts causally upstream of or within pronephric nephron tubule epithelial cell differentiation [PMID 26827902]
- etv5a acts causally upstream of or within negative regulation of cell population proliferation [PMID 24101720]
- etv5a acts causally upstream of or within hemangioblast cell differentiation [PMID 24101720]